Causal activity model. Organism: Danio rerio.

1. activity of dhps [PMID 39832654]
   is causally upstream of or within exocrine pancreas development [PMID 39832654]

Gene products: dhps

Model: enabled by dhps Drer